Reaction: 45 UDP (MNXM1102128) + Prenol-45n teichoic acid-glucose substituted (MNXM12742) = 45 UDP-alpha-D-glucose (MNXM1364019) + Prenol-45n teichoic acid (MNXM7696)
Not balanced or not checked.
Compounds:
- UDP (MNXM1102128; chebi:58223), C9H11N2O12P2, charge -3, SMILES O=C1C=CN([C@@H]2O[C@H](COP(=O)([O-])OP(=O)([O-])[O-])[C@@H](O)[C@H]2O)C(=O)N1
- Prenol-45n teichoic acid-glucose substituted (MNXM12742; biggM:prenoN_ated)
- UDP-alpha-D-glucose (MNXM1364019; chebi:58885), C15H22N2O17P2, charge -2, SMILES O=C1C=CN([C@@H]2O[C@H](COP(=O)([O-])OP(=O)([O-])O[C@H]3O[C@H](CO)[C@@H](O)[C@H](O)[C@H]3O)[C@@H](O)[C@H]2O)C(=O)N1
- Prenol-45n teichoic acid (MNXM7696; biggM:prenoN_acid)

The same reaction in each source database:
- BiGG: 45 UDP C9H11N2O12P2 + Prenol-45n teichoic acid-glucose substituted = 45 UDPglucose + Prenol-45n teichoic acid
- ModelSEED: 45 UDP-glucose + Prenol-45n teichoic acid = 45 UDP + Prenol-45n teichoic acid-glucose substituted

Names: Poly(glycerol-phosphate) alpha-glucosyltransferase; poly(glycerol-phosphate) alpha-glucosyltransferase
EC numbers: 2.4.1.52 (poly(glycerol-phosphate) alpha-glucosyltransferase)
Source identifiers: BiGG PGPAGT, ModelSEED rxn10193
MetaNetX MNXR152229
